AMP biosynthesis via de novo pathway in Talaromyces marneffei (strain ATCC 18224 / CBS 334.59 / QM 7333) (Penicillium marneffei)

Class: Purine metabolism

Sub-pathway: AMP from IMP
Step 1 of 2: Adenylosuccinate synthetase, gene PMAA_074670, UniProt B6QB86, EC 6.3.4.4
  IMP + L-aspartate + GTP = N(6)-(1,2-dicarboxyethyl)-AMP + GDP + phosphate + 2 H(+) [RHEA:15753]
  Cofactors: Mg(2+)
  Location: Cytoplasm
  Evidence for the pathway: by sequence model
